Fe-S cluster biosynthesis
Homo sapiens, MitoCarta3.0 (Rath et al. 2021, PMID:33174596)

Parent terms: is a Metals and cofactors

Members (23):
- ISCU (iron-sulfur cluster assembly enzyme): (matrix)
- NUBPL (NUBP iron-sulfur cluster assembly factor, mitochondrial): (matrix)
- HSPA9 (heat shock protein family A (Hsp70) member 9): (matrix)
- NDUFAB1 (NADH:ubiquinone oxidoreductase subunit AB1): (inner membrane)
- NFU1 (NFU1 iron-sulfur cluster scaffold): (matrix)
- FDX1 (ferredoxin 1): (matrix)
- BOLA3 (bolA family member 3): (matrix)
- NFS1 (NFS1 cysteine desulfurase): (matrix)
- GLRX5 (glutaredoxin 5): (matrix)
- FDX2 (ferredoxin 2): (matrix)
- ISCA1 (iron-sulfur cluster assembly 1): (matrix)
- CISD3 (CDGSH iron sulfur domain 3): (matrix)
- GRPEL1 (GrpE like 1, mitochondrial): (matrix)
- BOLA1 (bolA family member 1): (matrix)
- ISCA2 (iron-sulfur cluster assembly 2): (matrix)
- HSCB (HscB mitochondrial iron-sulfur cluster cochaperone): (matrix)
- GRPEL2 (GrpE like 2, mitochondrial): (matrix)
- ABCB7 (ATP binding cassette subfamily B member 7): (inner membrane)
- CISD1 (CDGSH iron sulfur domain 1): (outer membrane)
- LYRM4 (LYR motif containing 4): (matrix)
- FDXR (ferredoxin reductase): (matrix)
- IBA57 (iron-sulfur cluster assembly factor IBA57): (matrix)
- FXN (frataxin): (matrix)
